Toluene degradation (PW248038)

Organism: Aromatoleum aromaticum
Category: Metabolic

Description:
Toluene degradation allows bacteria to use toluene, a common environmental pollutant, as both a carbon and energy source. Toluene enters the bacterial cell by passive diffusion due to its hydrophobic nature. Once within the cell, toluene undergoes a variety of enzymatic reactions. The first step is for the Gamma-Subunit of benzylsuccinate synthase to convert it into benzylsuccinate. This intermediate is then converted to Benzylsuccinyl-CoA by subunit of Benzylsuccinate CoA-transferases. Subsequently, Benzylsuccinyl-CoA undergoes a series of enzymatic reactions to form Benzoylsuccinyl-CoA, and finally benzoyl-CoA, which enters the benzoate degradation pathway, providing the bacteria with energy and carbon for growth and survival.

Genes in the diagram:
bssC, bbsF, bbsG, bbsH, bbsD, bbsB

Compounds and other labels in the diagram:
(Hydroxymethylphenyl)succinyl-CoA; Benzoyl-CoA; Benzoylsuccinyl-CoA; Coenzyme A; E-Phenylitaconyl-CoA; electron-transfer flavoprotein; Fumaric acid; Hydrogen Ion; NAD; NADH; Reduced electron-transfer flavoprotein; Succinate; Succinyl-CoA; Toluene; Water